Data on one enzyme class from the literature (BRENDA) (part 2 of 2)
Reaction: glycerol 1-phosphate + H2O = glycerol + phosphate

Application:
- biotechnology (production of 1,3-propanediol from glucose in engineered Klebsiella pneumoniae strain); Saccharomyces cerevisiae [Zheng 2008]
- synthesis (synthesis of glycerol by direct conversion of solar energy); Dunaliella salina, Asteromonas gracilis [Ben-Amotz 1982]

Enzyme: EC 3.1.3.21: glycerol-1-phosphatase.
Names used:
- D,L-glycerol 3-phosphate phosphatase; Mycobacterium tuberculosis [Larrouy-Maumus 2013]
- DL-glycerol-3-phosphatase; Arabidopsis thaliana [Caparros-Martin 2013, Caparros-Martin 2014]
- G3P phosphatase; Mycobacterium tuberculosis [Larrouy-Maumus 2013]
- G3Pase; Osmerus mordax [Driedzic 2006, Ditlecadet 2014]
- glycerol 3-phosphatase; Candida albicans [Fan 2005]
- glycerol 3-phosphate phosphatase; Mycobacterium tuberculosis [Larrouy-Maumus 2014]
- glycerol-3-P phosphatase; Escherichia coli [Meynial Salles 2007]
- glycerol-3-phosphatase; Osmerus mordax, Rattus norvegicus, Corynebacterium glutamicum [Driedzic 2006, Nguyen 2007, Ditlecadet 2014, Lindner 2012]
- GPP; Mycobacterium tuberculosis, Corynebacterium glutamicum, Arabidopsis thaliana [Larrouy-Maumus 2014, Lindner 2012, Caparros-Martin 2014, Larrouy-Maumus 2013]
- GPP1; Candida albicans, Saccharomyces cerevisiae [Fan 2005, Popp 2008]
- GPP1 (isoform); Arabidopsis thaliana [Caparros-Martin 2013]
- Gpp2; Escherichia coli, Arabidopsis thaliana, Saccharomyces cerevisiae [Meynial Salles 2007, Caparros-Martin 2007, Popp 2008, Zheng 2008]
- Gpp2 (isoform); Arabidopsis thaliana [Caparros-Martin 2013]
- Gppl; Arabidopsis thaliana [Caparros-Martin 2007]
- HADSF phosphatase; Mycobacterium tuberculosis [Larrouy-Maumus 2013]
- L-G3Pase; Saccharomyces cerevisiae [Popp 2008]
- phosphatase, glycerol-3-phosphatase; Osmerus mordax [Ditlecadet 2014]
- polyol phosphatase; Saccharomyces cerevisiae [Xu 2018]
- Pyp1; Saccharomyces cerevisiae [Xu 2018]
- Rv1692; Mycobacterium tuberculosis [Larrouy-Maumus 2014, Larrouy-Maumus 2013]
- YNL010W; Saccharomyces cerevisiae [Xu 2018]

References:
[Ben-Amotz 1982] Ben-Amotz, A.; Sussmann, I.; Avron, M. Glycerol production by Dunaliella (1982), Experientia, 38, 49-52.
[Fan 2005] Fan, J.; Whiteway, M.; Shen, S.H. Disruption of a gene encoding glycerol 3-phosphatase from Candida albicans impairs intracellular glycerol accumulation-mediated salt-tolerance (2005), FEMS Microbiol. Lett., 245, 107-116.
[Driedzic 2006] Driedzic, W.R.; Clow, K.A.; Short, C.E.; Ewart, K.V. Glycerol production in rainbow smelt (Osmerus mordax) may be triggered by low temperature alone and is associated with the activation of glycerol-3-phosphate dehydrogenase and glycerol-3-phosphatase (2006), J. Exp. Biol., 209, 1016-1023.
[Nguyen 2007] Nguyen, N.H.; Gonzalez, S.V.; Hassel, B. Formation of glycerol from glucose in rat brain and cultured brain cells. Augmentation with kainate or ischemia (2007), J. Neurochem., 101, 1694-1700.
[Meynial Salles 2007] Meynial Salles, I.; Forchhammer, N.; Croux, C.; Girbal, L.; Soucaille, P. Evolution of a Saccharomyces cerevisiae metabolic pathway in Escherichia coli (2007), Metab. Eng., 9, 152-159.
[Caparros-Martin 2007] Caparros-Martin, J.A.; Reiland, S.; Koechert, K.; Cutanda, M.C.; Culianez-Macia, F.A. Arabidopsis thaliana AtGppl and AtGpp2: two novel low molecular weight phosphatases involved in plant glycerol metabolism (2007), Plant Mol. Biol., 63, 505-517.
[Popp 2008] Popp, A.; Nguyen, H.T.; Boulahya, K.; Bideaux, C.; Alfenore, S.; Guillouet, S.E.; Nevoigt, E. Fermentative production of L-glycerol 3-phosphate utilizing a Saccharomyces cerevisiae strain with an engineered glycerol biosynthetic pathway (2008), Biotechnol. Bioeng., 100, 497-505.
[Zheng 2008] Zheng, Y.; Zhao, L.; Zhang, J.; Zhang, H.; Ma, X.; Wei, D. Production of glycerol from glucose by coexpressing glycerol-3-phosphate dehydrogenase and glycerol-3-phosphatase in Klebsiella pneumoniae (2008), J. Biosci. Bioeng., 105, 508-512.
[Larrouy-Maumus 2014] Larrouy-Maumus, G.; Kelly, G.; de Carvalho, L.P. Chemical mechanism of glycerol 3-phosphate phosphatase: pH-dependent changes in the rate-limiting step (2014), Biochemistry, 53, 143-151.
[Ditlecadet 2014] Ditlecadet, D.; Driedzic, W.R. Glycerol synthesis in freeze-resistant rainbow smelt: towards the characterization of a key enzyme glycerol-3-phosphatase (2014), Fish Physiol. Biochem., 40, 257-266.
[Lindner 2012] Lindner, S.N.; Meiswinkel, T.M.; Panhorst, M.; Youn, J.W.; Wiefel, L.; Wendisch, V.F. Glycerol-3-phosphatase of Corynebacterium glutamicum (2012), J. Biotechnol., 159, 216-224.
[Caparros-Martin 2013] Caparros-Martin, J.A.; McCarthy-Suarez, I.; Culianez-Macia, F.A. HAD hydrolase function unveiled by substrate screening: enzymatic characterization of Arabidopsis thaliana subclass I phosphosugar phosphatase AtSgpp (2013), Planta, 237, 943-954.
[Caparros-Martin 2014] Caparros-Martin, J.A.; McCarthy-Suarez, I.; Culianez-Macia, F.A. The kinetic analysis of the substrate specificity of motif 5 in a HAD hydrolase-type phosphosugar phosphatase of Arabidopsis thaliana (2014), Planta, 240, 479-487.
[Larrouy-Maumus 2013] Larrouy-Maumus, G.; Biswas, T.; Hunt, D.M.; Kelly, G.; Tsodikov, O.V.; de Carvalho, L.P. Discovery of a glycerol 3-phosphate phosphatase reveals glycerophospholipid polar head recycling in Mycobacterium tuberculosis (2013), Proc. Natl. Acad. Sci. USA, 110, 11320-11325.
[Xu 2018] Xu, Y.F.; Lu, W.; Chen, J.C.; Johnson, S.A.; Gibney, P.A.; Thomas, D.G.; Brown, G.; May, A.L.; Campagna, S.R.; Yakunin, A.F.; Botstein, D.; Rabinowitz, J.D. Discovery and functional characterization of a yeast sugar alcohol phosphatase (2018), ACS Chem. Biol., 13, 3011-3020 .